TreR regulon
Streptococcus gordonii str. Challis substr. CH1, RegPrecise 3

Biological process: Trehalose utilization
Effector: Trehalose-6-phosphate
Regulator family: GntR/Others
Regulator locus tag: SGO_1654
Regulog: TreR - Streptococcaceae
Regulator type: Transcription factor
Regulation mode: repressor
Size: 3 genes in 2 operons
Method: comparative genomics reconstruction; positions are relative to the first gene's start codon

Regulated operons:
- treR. Site: CAAACGTGTATGCAAGATGT at -93 (score 5.4). Genes: treR (SGO_1654): Trehalose utilization transcriptional regulator TreR, GntR family.
- treP-treA. Site: ACATCTTGCATACACGTTTG at -106 (score 5.4). Genes: treP (SGO_1653): Trehalose-specific PTS system, EIIABC component (EC 2.7.1.69); treA (SGO_1652): Trehalose-6-phosphate hydrolase (EC 3.2.1.93).
